poly-hydroxy fatty acids biosynthesis

Source: MetaCyc pathway diagram

Processes:
1. vernolate + H2O => (9Z)-12,13-dihydroxyoctadeca-9-enoate
   catalysed by: epoxide hydrolase
2. H+ + O2 + NADPH + (9Z)-12,13-dihydroxyoctadeca-9-enoate => H2O + (9Z)-12,13,17-trihydroxyoctadeca-9-enoate + NADP+
3. H+ + NADPH + α-linolenate + O2 => H2O + (12Z,15Z)-9,10-epoxyoctadeca-12,15-dienoate + NADP+
   catalysed by: CYP77A4
4. H2O + (12Z,15Z)-9,10-epoxyoctadeca-12,15-dienoate => (12Z,15Z)-9,10-dihydroxyoctadeca-12,15-dienoate
   catalysed by: epoxide hydrolase
5. H+ + O2 + α-linolenate + NADPH => H2O + (9Z,15Z)-12,13-epoxy-octadeca-9,15-dienoate + NADP+
   catalysed by: CYP77A4
6. H2O + (9Z,15Z)-12,13-epoxy-octadeca-9,15-dienoate => (9Z,15Z)-12,13-dihydroxyoctadeca-9,15-dienoate
   catalysed by: epoxide hydrolase
7. O2 + NADPH + α-linolenate + H+ => (9Z,12Z)-15,16-epoxyoctadeca-9,12-dienoate + H2O + NADP+
   catalysed by: CYP77A4
8. H2O + (9Z,12Z)-15,16-epoxyoctadeca-9,12-dienoate => (9Z,12Z)-15,16-dihydroxyoctadeca-9,12-dienoate
   catalysed by: epoxide hydrolase
9. O2 + NADPH + oleate + H+ => NADP+ + H2O + 9,10-epoxystearate
   catalysed by: CYP77A4
10. NADPH + H+ + vernolate + O2 => H2O + NADP+ + 9,10-12,13-diepoxyoctadecanoate
   catalysed by: CYP77A4
11. 2 H+ + O2 + 2 a ferrocytochrome b5 + a [glycerolipid]-linoleate => H2O + a [glycerolipid]-vernolate + 2 a ferricytochrome b5
   catalysed by: linoleate 12-epoxygenase

Identifier: PWY-6710
